Organism: Gallus gallus
Source: PhosphoSitePlus regulatory sites

Modified sites with a known effect (1):
- S790 phosphorylation: GENPIYKsAVTTVVN | domain Integrin_b_cyt | process: cell motility, altered; cell adhesion, altered | PMID 11559760

Protein: ITGB1 (integrin subunit beta 1)
Protein type: Cell adhesion; Cell surface; Membrane protein, integral; Motility/polarity/chemotaxis; Receptor, misc.
UniProt: P07228
